A-5-prime-PP-5-prime-DNA (cpd36107) in ModelSEED biochemistry

formula C15H19N5O15P3R2, charge -3; SMILES *OP(=O)([O-])O[C@H]1C[C@H](*)O[C@@H]1COP(=O)([O-])OP(=O)([O-])OC[C@H]1O[C@@H](n2cnc3c(N)ncnc32)[C@H](O)[C@@H]1O

Synonyms: A5'pp5'DNA; a DNA with 5'App; an adenosine-5'-diphospho-5'-[DNA]

MetaCyc A-5-prime-PP-5-prime-DNA

Formed in:
- 3 H+ + 5-Phospho-terminated-DNAs + DNA-Ligase-L-lysine-adenylate <=> BCCP-monomers + A-5-prime-PP-5-prime-DNA (rxn41528)
- ATP + 2 H+ + 5-Phospho-DNA <=> PPi + A-5-prime-PP-5-prime-DNA (rxn43517)
Consumed in:
- H2O + A-5-prime-PP-5-prime-DNA <=> AMP + 3 H+ + 5-Phospho-terminated-DNAs (rxn44802)
- 3-Hydroxy-Terminated-DNAs + A-5-prime-PP-5-prime-DNA <=> AMP + 2 H+ + DNA-N (rxn47647)